Left side:
- 3alpha-hydroxy-5alpha-pregnan-20-one [brexanolone]: CHEBI:50169; formula C21H34O2, charge 0; SMILES CC(=O)[C@H]1CC[C@H]2[C@@H]3CC[C@H]4C[C@H](O)CC[C@]4(C)[C@H]3CC[C@]12C
- NAD(+) [NAD(1−)]: CHEBI:57540; formula C21H26N7O14P2, charge -1; SMILES NC(=O)c1ccc[n+]([C@@H]2O[C@H](COP(=O)([O-])OP(=O)([O-])OC[C@H]3O[C@@H](n4cnc5c(N)ncnc54)[C@H](O)[C@@H]3O)[C@@H](O)[C@H]2O)c1
Right side:
- 5alpha-pregnane-3,20-dione [5α-pregnane-3,20-dione]: CHEBI:28952; formula C21H32O2, charge 0; SMILES CC(=O)[C@H]1CC[C@H]2[C@@H]3CC[C@H]4CC(=O)CC[C@]4(C)[C@H]3CC[C@]12C
- NADH [NADH(2−)]: CHEBI:57945; formula C21H27N7O14P2, charge -2; SMILES NC(=O)C1=CN([C@@H]2O[C@H](COP(=O)([O-])OP(=O)([O-])OC[C@H]3O[C@@H](n4cnc5c(N)ncnc54)[C@H](O)[C@@H]3O)[C@@H](O)[C@H]2O)C=CC1
- H(+) [hydron]: CHEBI:15378; formula H, charge 1; SMILES [H+]
Reaction SMILES (left to right): [H][C@@]12CC[C@]3([H])[C@]([H])(CC[C@@]4(C)[C@@]3([H])CC[C@]4([H])C(C)=O)[C@@]1(C)CC[C@@H](O)C2.NC(=O)C1=CC=C[N+]([C@@H]2O[C@H](COP(=O)([O-])OP(=O)([O-])OC[C@H]3O[C@@H](N4C=NC5=C4N=CN=C5N)[C@H](O)[C@@H]3O)[C@@H](O)[C@H]2O)=C1>>[H][C@@]12CC[C@]3([H])[C@]([H])(CC[C@]4(C)[C@@H](C(C)=O)CC[C@@]34[H])[C@@]1(C)CCC(=O)C2.NC(=O)C1=CN([C@@H]2O[C@H](COP(=O)([O-])OP(=O)([O-])OC[C@H]3O[C@@H](N4C=NC5=C4N=CN=C5N)[C@H](O)[C@@H]3O)[C@@H](O)[C@H]2O)C=CC1.[H+]
Status: approved, chemically balanced.

Enzymes curated in Swiss-Prot (12 proteins, 4 organisms):
- Homo sapiens (Human): HSD17B6, 17-beta-hydroxysteroid dehydrogenase type 6 (O14756; physiological direction left-to-right; experimental; PMID:10896656, PMID:11360992); HSD17B10, 3-hydroxyacyl-CoA dehydrogenase type-2 (Q99714; physiological direction left-to-right; experimental; PMID:19706438, PMID:28888424); DHRS9, Dehydrogenase/reductase SDR family member 9 (Q9BPW9; experimental; PMID:11294878)
- Bos taurus (Bovine): HSD17B10, 3-hydroxyacyl-CoA dehydrogenase type-2 (O02691; physiological direction left-to-right; by similarity); HSD17B6, 17-beta-hydroxysteroid dehydrogenase type 6 (Q3T001; physiological direction left-to-right; by similarity); DHRS9, Dehydrogenase/reductase SDR family member 9 (Q8HYR6; by similarity)
- Mus musculus (Mouse): Hsd17b10, 3-hydroxyacyl-CoA dehydrogenase type-2 (O08756; physiological direction left-to-right; by similarity); Dhrs9, Dehydrogenase/reductase SDR family member 9 (Q58NB6; by similarity); Hsd17b6, 17-beta-hydroxysteroid dehydrogenase type 6 (Q9R092; physiological direction left-to-right; by similarity)
- Rattus norvegicus (Rat): Hsd17b6, 17-beta-hydroxysteroid dehydrogenase type 6 (O54753; physiological direction left-to-right; by similarity); Hsd17b10, 3-hydroxyacyl-CoA dehydrogenase type-2 (O70351; physiological direction left-to-right; by similarity); Dhrs9, Dehydrogenase/reductase SDR family member 9 (Q8VD48; by similarity)

Literature: PMID:19706438, PMID:11360992

These participants make up RHEA:41980: 3alpha-hydroxy-5alpha-pregnan-20-one + NAD(+) = 5alpha-pregnane-3,20-dione + NADH + H(+)
